Coenzyme F0 biosynthesis in Methanococcus maripaludis (strain DSM 14266 / JCM 13030 / NBRC 101832 / S2 / LL)

Class: Cofactor biosynthesis

Member: 7,8-didemethyl-8-hydroxy-5-deazariboflavin synthase, gene cofG (MMP0876), UniProt Q6LYV9, EC 4.3.1.32
  5-amino-5-(4-hydroxybenzyl)-6-(D-ribitylimino)-5,6-dihydrouracil + S-adenosyl-L-methionine = 7,8-didemethyl-8-hydroxy-5-deazariboflavin + 5'-deoxyadenosine + L-methionine + NH4(+) + H(+) [RHEA:55204]
  Cofactors: [4Fe-4S] cluster
  Evidence for the pathway: by sequence model
Member: 5-amino-6-(D-ribitylamino)uracil--L-tyrosine 4-hydroxyphenyl transferase 1, gene cofH1 (MMP0056), UniProt Q6M161, EC 2.5.1.147
  5-amino-6-(D-ribitylamino)uracil + L-tyrosine + S-adenosyl-L-methionine = 5-amino-5-(4-hydroxybenzyl)-6-(D-ribitylimino)-5,6-dihydrouracil + 2-iminoacetate + 5'-deoxyadenosine + L-methionine + H(+) [RHEA:55200]
  Cofactors: [4Fe-4S] cluster
  Function: Catalyzes the radical-mediated synthesis of 5-amino-5-(4-hydroxybenzyl)-6-(D-ribitylimino)-5,6-dihydrouracil from 5-amino-6-(D-ribitylamino)uracil and L-tyrosine.
  Evidence for the pathway: by sequence model
Member: 5-amino-6-(D-ribitylamino)uracil--L-tyrosine 4-hydroxyphenyl transferase 2, gene cofH2 (MMP0057), UniProt Q6M160, EC 2.5.1.147
  5-amino-6-(D-ribitylamino)uracil + L-tyrosine + S-adenosyl-L-methionine = 5-amino-5-(4-hydroxybenzyl)-6-(D-ribitylimino)-5,6-dihydrouracil + 2-iminoacetate + 5'-deoxyadenosine + L-methionine + H(+) [RHEA:55200]
  Cofactors: [4Fe-4S] cluster
  Evidence for the pathway: by sequence model
